Signalling family: Cytokine: IL17 family
Organism: Homo sapiens
Source: ICELLNET v2

Ligand -> receptor pairs (+ joins subunits):
1. IL17C -> IL17RA+IL17RE (PMID 24011563)
2. IL17A -> IL17RA+IL17RC (PMID 24011563)
3. IL17F -> IL17RA+IL17RC (PMID 24011563)
4. IL17B -> IL17RB (PMID 24011563)
5. IL25 -> IL17RB (PMID 24011563)

Ligand-side genes: IL17A (Interleukin-17A); IL17B (Interleukin-17B); IL17C (Interleukin-17C); IL17F (Interleukin-17F); IL25 (Interleukin-25)
Receptor genes: IL17RA (Interleukin-17 receptor A); IL17RB (Interleukin-17 receptor B); IL17RC (Interleukin-17 receptor C); IL17RE (Interleukin-17 receptor E)